A compound

[Reactions]
  this compound + 2-Oxoglutarate + Oxygen <=> [(1R)-1-Hydroxy-2-(trimethylamino)ethyl]phosphonate + Succinate + CO2 (R12615, EC 1.14.11.72)

Name of this compound: [2-(Trimethylamino)ethyl]phosphonate
KEGG compound C22281
